Regulon: SAH_riboswitch regulon
Species: Mycobacterium sp. JLS
Database: RegPrecise 3
Biological process: Methionine metabolism
Effector: S-adenosylhomocysteine
Regulator family: RF01057
Regulog: SAH_riboswitch - Mycobacteriaceae
Regulator type: RNA regulatory element
Size: 1 genes in 1 operons
Method: comparative genomics reconstruction; positions are relative to the first gene's start codon

Regulated operons:
Operon metH
  Element: TCTGGTCGAGAGGCG... at -107 (score 23.5)
  metH (Mjls_3161): 5-methyltetrahydrofolate--homocysteine methyltransferase, MetH
